iECIAI39_1322: Citric Acid Cycle
Organism: Escherichia coli IAI39
14 reactions and 21 genes.

1. Fumarate reductase, EC 1.3.99.1
   2-Demethylmenaquinol 8 + Fumarate → 2-Demethylmenaquinone 8 + Succinate  (cytosol)
   Genes: frdD and frdC and frdB and frdA

2. Succinyl-CoA synthetase (ADP-forming), EC 6.2.1.5
   ATP + Coenzyme A + Succinate ⇌ ADP + Phosphate + Succinyl-CoA  (cytosol)
   Genes: sucC and sucD

3. Fumarase, EC 4.2.1.2
   Fumarate + H2O ⇌ L-Malate  (cytosol)
   Genes: fumA or fumC

4. Malate dehydrogenase, EC 1.1.1.37, 1.1.1.299
   L-Malate + Nicotinamide adenine dinucleotide ⇌ H+ + Nicotinamide adenine dinucleotide - reduced + Oxaloacetate  (cytosol)
   Genes: mdh

5. Citrate synthase, EC 2.3.3.16, 2.3.3.1, 2.3.3.3
   Acetyl-CoA + H2O + Oxaloacetate → Citrate + Coenzyme A + H+  (cytosol)
   Genes: gltA

6. Aconitase (half-reaction A, Citrate hydro-lyase), EC 4.2.1.3
   Citrate ⇌ Cis-Aconitate + H2O  (cytosol)
   Genes: acnB or acnA

7. Aconitase (half-reaction B, Isocitrate hydro-lyase), EC 4.2.1.3
   Cis-Aconitate + H2O ⇌ Isocitrate  (cytosol)
   Genes: acnB or acnA

8. Isocitrate dehydrogenase (NADP), EC 1.1.1.42
   Isocitrate + Nicotinamide adenine dinucleotide phosphate ⇌ 2-Oxoglutarate + CO2 + Nicotinamide adenine dinucleotide phosphate - reduced  (cytosol)
   Genes: icd

9. 2-Oxogluterate dehydrogenase, EC 1.2.1.52, 2.3.1.61, 1.8.1.4, 1.2.4.2
   2-Oxoglutarate + Coenzyme A + Nicotinamide adenine dinucleotide → CO2 + Nicotinamide adenine dinucleotide - reduced + Succinyl-CoA  (cytosol)
   Genes: lpd and sucA and sucB

10. Citrate lyase, EC 4.1.3.6
   Citrate → Acetate + Oxaloacetate  (cytosol)
   Genes: (citF and citE and citD) and citX

11. Malate oxidase, EC 1.1.5.4
   L-Malate + O2 ⇌ Hydrogen peroxide + Oxaloacetate  (cytosol)

12. Malate dehydrogenase (ubiquinone 8 as acceptor)
   L-Malate + Ubiquinone-8 → Oxaloacetate + Ubiquinol-8  (cytosol)
   Genes: mqo

13. Malate dehydrogenase (menaquinone 8 as acceptor)
   L-Malate + Menaquinone 8 → Menaquinol 8 + Oxaloacetate  (cytosol)
   Genes: mqo

14. Fumarate reductase
   Fumarate + Menaquinol 8 → Menaquinone 8 + Succinate  (cytosol)
   Genes: frdD and frdC and frdB and frdA

Genes: acnB, acnA, lpd, sucA, sucB, citF, citE, citD, citX, gltA, frdD, frdC, frdB, frdA, fumA, fumC, icd, mdh, mqo, sucC, sucD